# Heterotrimeric G protein complex (GNAI1, GNB5, GNG10)

Organism: Homo sapiens
Source: CORUM
Cell line: Sf9 cells
Purification: coimmunoprecipitation
Reference: PMID 25733868

Subunits (3):
- GNAI1 (G protein subunit alpha i1): Guanine nucleotide-binding protein G(i) subunit alpha-1
- GNB5 (G protein subunit beta 5): Guanine nucleotide-binding protein subunit beta-5
- GNG10 (G protein subunit gamma 10): Guanine nucleotide-binding protein G(I)/G(S)/G(O) subunit gamma-10

Synonyms: GNAI1-GNB5-GNG10 complex; G protein alpha-beta-gamma trimer; G-protein alphai1-beta5-gamma10 complex
Functions: heterotrimeric G-protein complex; signal transduction; regulation of G protein-coupled receptor signaling pathway
